Signaling cascades generalized for ubiquitin-mediated IKK activation in IL-1R/TLR and TNF pathways
NEMO Family of Proteins as Polyubiquitin Receptors: Illustrating Non-Degradative Polyubiquitination’s Roles in Health and Disease. Chuan-Jin Wu, et al. Cells. 2025 Feb;14(4). PMC11854354, F2

The signaling cascades generalized for ubiquitin-mediated IKK activation in IL-1R/TLR and TNF pathways. K63-linked ubiquitin chains modified to IRAK1 by TRAF6 in the IL-1R/TLR pathway or RIP1 by cIAP1/2 in the TNF pathway bind to TAB2/3 subunits of the TAK1 kinase complex, and this binding promotes autophosphorylation of TAK1, which results in its activation. In the meantime, the K63-linked and/or linear ubiquitin chains resulting from the LUBAC catalyzation on IRAK1 or RIP1 also bind to NEMO, bringing the IKK complex into the vicinity of TAK1, thereby facilitating the phosphorylation and subsequent activation of IKKβ by TAK1. An arrow with a curved dashed line indicates “ubiquitinate”, and an arrow with a curved solid line indicates “phosphorylate”. The different ubiquitin chain linkages are color-coded. The depiction of the signaling model is adapted from the articles [21,47]

Possible Homo sapiens genes, matched automatically to the figure's text: IRAK4, MYD88, IRAK1, TRAF6, TAB2, TAB3, SHARPIN, TNF, TRADD, TRAF2, OPTN
